Target: CLSTN1
Organism: Homo sapiens
Identifier: O94985
Protein name: Calsyntenin-1

Regulation collected from pathway and interaction resources:
- NRXN1 (Neurexin-1) acts on CLSTN1 [CellChatDB, CellPhoneDB; PMID 32434929]
- NRXN1 (Neurexin-1-beta) acts on CLSTN1 [CellChatDB, CellPhoneDB; PMID 32434929]
- NRXN2 (Neurexin-2) acts on CLSTN1 [CellChatDB, CellPhoneDB; PMID 32434929]
- NRXN2 (Neurexin-2-beta) acts on CLSTN1 [CellChatDB, CellPhoneDB; PMID 32434929]
- NRXN3 (Neurexin-3-beta) acts on CLSTN1 [CellChatDB, CellPhoneDB; PMID 32434929]
- NRXN3 (Neurexin-3) acts on CLSTN1 [CellChatDB, CellPhoneDB; PMID 32434929]
- SLK (STE20-like serine/threonine-protein kinase) acts on CLSTN1 [HPRD, PhosphoPoint; PMID 12421765]
- AR (Androgen receptor) regulates transcription of CLSTN1 [HTRIdb; PMID 20610535]
- Binding partners, no direction known: APBA2 [HINT, HPRD, IntAct, SPIKE; PMID 12972431, 17332754, 29578633]; APBB1 [HPRD, SPIKE; PMID 15037614, 17332754, 16713569]; MCM3AP [HPRD, SPIKE; PMID 12421765, 17145710]; PRNP [HPRD, SPIKE; PMID 15146195, 16713569]; PRNP [HPRD, SPIKE; PMID 15146195, 16713569]; SETDB1 [HPRD, SPIKE; PMID 12421765, 17145710]; TOPBP1 [HPRD, SPIKE; PMID 12421765, 17145710]; TRIP12 [HPRD, SPIKE; PMID 12421765, 17145710]

Intercellular roles and location: adhesion, cell adhesion, cell surface, cell surface ligand, ecm, extracellular, intracellular, plasma membrane transmembrane, receptor, transmembrane, transmembrane predicted